MNXR142723: CDP-Diacylglycerol synthetase (Ecoli)

Reaction: 50 CTP + Phosphatidate (E.coli) = 50 diphosphate + CDPdiacylglycerol (E coli)
Not balanced or not checked.

The same reaction in each source database:
- BiGG DASYN_EC (CDP-Diacylglycerol synthetase (Ecoli)): Diphosphate + 0.02 CDPdiacylglycerol (E coli) = CTP C9H12N3O14P3 + H+ + 0.02 Phosphatidate  (E.coli)
